A compound

Properties:
  Formula: C3H6AsO10P
  Exact mass: 307.8915
  Mol weight: 307.97

Reactions:
  D-Glyceraldehyde 3-phosphate + Arsenate ion + NAD+ <=> this compound + NADH (R12785, EC 1.2.1.107)

This compound is 1-Arsono-3-phospho-D-glycerate.
KEGG compound C22393
Also called: [(2R)-2-Hydroxy-3-phosphopropanoyl]oxyarsonate

Cross-references:
  PubChem: 497619753
